Reaction: L-threonyl-[Goodpasture antigen-binding protein] + ATP = O-phospho-L-threonyl-[Goodpasture antigen-binding protein] + ADP
Not balanced or not checked.
Compounds:
- L-threonyl-[Goodpasture antigen-binding protein] (MNXM1090964; rheaG:14788)
- ATP (MNXM3; chebi:30616), C10H12N5O13P3, charge -4, SMILES NC1=NC=NC2=C1N=CN2[C@@H]1O[C@H](COP(=O)([O-])OP(=O)([O-])OP(=O)([O-])[O-])[C@@H](O)[C@H]1O
- O-phospho-L-threonyl-[Goodpasture antigen-binding protein] (MNXM1090965; rheaG:14789)
- ADP (MNXM40333; chebi:456216), C10H12N5O10P2, charge -3, SMILES NC1=NC=NC2=C1N=CN2[C@@H]1O[C@H](COP(=O)([O-])OP(=O)([O-])[O-])[C@@H](O)[C@H]1O

The same reaction in each source database:
- Rhea: L-threonyl-[Goodpasture antigen-binding protein] + ATP = O-phospho-L-threonyl-[Goodpasture antigen-binding protein] + ADP + H(+)

Names: [Goodpasture-antigen-binding protein] kinase
EC numbers: 2.7.11.9 ([Goodpasture-antigen-binding protein] kinase)
Source identifiers: Rhea 56924
MetaNetX MNXR170818
